Oxalate degradation in Escherichia coli O6:K15:H31 (strain 536 / UPEC)

Class: Metabolic intermediate degradation

Sub-pathway: CO(2) and formate from oxalate
Step 1 of 2: Formyl-CoA:oxalate CoA-transferase, gene frc (ECP_2399), UniProt Q0TF87, EC 2.8.3.16
  formyl-CoA + oxalate = oxalyl-CoA + formate [RHEA:16545]
  Function: Involved in the catabolism of oxalate and in the adapatation to low pH via the induction of the oxalate-dependent acid tolerance response (ATR). Catalyzes the transfer of the CoA moiety from formyl-CoA to oxalate (By similarity).
  Evidence for the pathway: by sequence model
